Lmbr1 (MGI:MGI:1861746)
GO-CAM causal activity model. Organism: Mus musculus.

Annotated activities:
- Lmbr1 acts causally upstream of or within embryonic hindlimb morphogenesis [sequence orthology: GO_REF:0000008]
- Lmbr1 acts causally upstream of or within embryonic digit morphogenesis [mutant phenotype: PMID 11606546]